One subsystem of Fuentealb2016 - Genome-scale metabolic reconstruction (iPF215) of Piscirickettsia salmonis LF-89 (BioModels MODEL1610250000), a genome-scale metabolic model of Piscirickettsia salmonis: 1 reaction.

- 0.0045 Spermidine(g) + 0.0465 core oligosaccharide lipid A(g) + 0.0375 Peptidoglycan polymer n subunits(g) + 0.05 phosphatidylethanolamine dioctadecanoyl(g) + 0.1 H2O(g) + 0.474 Protein biosynthesis (cpd17041_c0_c) + 0.219 RNA transcription + 0.0375 amylase(g) + 0.031 DNA replication => Biomass in the cytoplasm. bio1, no gene assigned.

Subsystem: 1-biomasa